Organism: Caenorhabditis elegans

Receptors in cell-cell communication lists:
egl-15 (Myoblast growth factor receptor egl-15): listed by Armingol 2022; Cell adhesion; ecm-component; Perlecan (secreted heparan sulfate proteoglycan) to FGF-R; putative based on literature
let-23 (Receptor tyrosine-protein kinase let-23): listed by Armingol 2022; Canonical RTK-Ras-ERK signaling; ecm-component; Perlecan (secreted heparan sulfate proteoglycan) to EGF-R; putative based on data
pat-2 (Integrin alpha pat-2): listed by Armingol 2022; Cell adhesion; ecm-component; Perlecan (secreted heparan sulfate proteoglycan) to Integrin; literature supported
pat-3 (Integrin beta pat-3): listed by Armingol 2022; Cell adhesion; ecm-component; Perlecan (secreted heparan sulfate proteoglycan) to Integrin; literature supported
scrm-1: listed by Armingol 2022; Cell adhesion; ecm-component; Perlecan (secreted heparan sulfate proteoglycan) to Phospholipid scramblase; putative based on data

Ligand: unc-52
Protein name: Basement membrane proteoglycan